SHH
Organism: Homo sapiens
Source: Raredon 2019

Ligand -> receptor pairs (+ joins subunits):
- SHH -> BOC
- SHH -> CDON
- SHH -> PTCH1
- SHH -> HHIP

Ligand-side genes: SHH (Sonic hedgehog protein)
Receptor genes: BOC (Brother of CDO); CDON (Cell adhesion molecule-related/down-regulated by oncogenes); HHIP (Hedgehog-interacting protein); PTCH1 (Protein patched homolog 1)